SLPI: innate immunity interactions
Curated in InnateDB. Organism: Homo sapiens.

- EGR1 interacts with SLPI (physical association; SLPI dna). chromatin immunoprecipitation assay, prostate cancer cell line, PMID 19032775
- GRN interacts with SLPI (physical association). anti tag coimmunoprecipitation, epithelial cell, embryonic kidney cell line, PMID 12526812; affinity chromatography technology, PMID 12526812